Organism: Shewanella woodyi (strain ATCC 51908 / MS32)

Member: Anhydro-N-acetylmuramic acid kinase, gene anmK (Swoo_1210), UniProt B1KI25, EC 2.7.1.170
  1,6-anhydro-N-acetyl-beta-muramate + ATP + H2O = N-acetyl-D-muramate 6-phosphate + ADP + H(+) [RHEA:24952]
  Evidence for the pathway: by sequence model

Pathway: peptidoglycan recycling (cell wall biogenesis) in Shewanella woodyi (strain ATCC 51908 / MS32).
